Pathway figure: Parkinson's disease pathway from the KEGG disease database
Paper: Identification of Potential Drug Targets Implicated in Parkinson's Disease from Human Genome: Insights of Using Fused Domains in Hypothetical Proteins as Probes. N. Rathankar, et al. ISRN Neurol. 2011;2011:265253. PMC3263550, Figure 2
Possible Homo sapiens genes, matched automatically to the figure's text: CYP2D6, TH, SNCA, STX1A, UBA1, SNCAIP, GPR37, PTEN

Caption: Parkinson's disease pathway from the KEGG disease database. Proteins encircled with red color are the ones having fused domains with ubiquitin domains (source: the KEGG disease pathway database).
